The Pentapeptide Repeat-containing Protein (PPRP) Family (TC 9.B.394)

Transporter Classification Database family. Class 9: Incompletely Characterized Transport Systems; subclass 9.B: Putative transport proteins.

The Pentapeptide Repeat-containing Protein (PPRP) Family This family includes many proteins which have the PPR in a hydrophilic domain. Some of them have hydrophobic domains as well, but many do not. Therefore the PPR domain itself is not involved in transport, but some of these proteins may be. For example, the PPR domain may be present in other proteins in TCDB such as 1.A.1.29.3 and 9.B.65.1.9.